MNXR176204: RXN-11922.c

Reaction: DsrC-sulfur-carrier-proteins (MNXM511632) + sulfite (MNXM726339) = DsrC-persulfides (MNXM739904) + 3 H2O (WATER)
Not balanced or not checked.
EC numbers: 1.8.99.1 (Deleted entry)

The same reaction in each source database:
- ModelSEED rxn22233 (RXN-11922.c): 3 H2O + DsrC-persulfides = Sulfite + DsrC-sulfur-carrier-proteins
